ellagitannin acyl hydrolase
Rhea reaction RHEA:86027

Enzyme classification: EC 3.1.1.124, ellagitannin acyl hydrolase
Equation: punicalagin = punicalin + ellagic acid
Left side:
- punicalagin [punicalagin(4−)]: CHEBI:234435; formula C48H24O30, charge -4; SMILES O=C1O[C@H]2C(O)O[C@@H]3COC(=O)c4cc(O)c(O)c(O)c4-c4c([O-])c(O)c5oc(=O)c6c(c([O-])c(O)c7oc(=O)c4c5c76)-c4c(cc(O)c(O)c4[O-])C(=O)O[C@H]3[C@@H]2OC(=O)c2cc(O)c(O)c(O)c2-c2c1cc(O)c(O)c2[O-]
Right side:
- punicalin [punicalin(2−)]: CHEBI:234446; formula C34H20O22, charge -2; SMILES O=C1OC[C@H]2OC(O)[C@H](O)[C@@H](O)[C@@H]2OC(=O)c2cc(O)c(O)c(O)c2-c2c([O-])c(O)c3oc(=O)c4c(c([O-])c(O)c5oc(=O)c2c3c54)-c2c1cc(O)c(O)c2O
- ellagic acid [ellagic acid(2−)]: CHEBI:235343; formula C14H4O8, charge -2; SMILES O=c1oc2c(O)c([O-])cc3c(=O)oc4c(O)c([O-])cc1c4c23
Reaction SMILES (left to right): O=C1O[C@H]2C(O)O[C@@H]3COC(=O)C4=C(C(O)=C(O)C(O)=C4)C4=C([O-])C(O)=C5OC(=O)C6=C7/C5=C4C(=O)O/C7=C(O)/C([O-])=C\6C4=C(C=C(O)C(O)=C4[O-])C(=O)O[C@H]3[C@@H]2OC(=O)C2=C(C(O)=C(O)C(O)=C2)C2=C1C=C(O)C(O)=C2[O-]>>O=C1OC[C@H]2OC(O)[C@H](O)[C@@H](O)[C@@H]2OC(=O)C2=C(C(O)=C(O)C(O)=C2)/C2=C([O-])/C(O)=C3/OC(=O)C4=C5C(=C(O)C([O-])=C4C4=C1C=C(O)C(O)=C4O)OC(=O)\C2=C/53.O=C1OC2=C(O)C([O-])=CC3=C2C2=C1C=C([O-])C(O)=C2OC3=O
Status: approved, chemically balanced.
Cross-references: MetaCyc RXN-25210; KEGG R13523
Comment: Multi-step reaction: RHEA:86027 + RHEA:86023 + RHEA:86031

Enzymes curated in Swiss-Prot (1 proteins, 1 organisms):
- Aspergillus niger (strain ATCC MYA-4892 / CBS 513.88 / FGSC A1513): An01g14940, Ellagitannase An01g14940 (A2QBE3; physiological direction left-to-right; experimental; PMID:23564673, PMID:25085574, PMID:26915983, PMID:26916811, PMID:34320742)

Literature: PMID:26915983, PMID:33542933, PMID:34320742
